Organism: Mus musculus
Source: PhosphoSitePlus regulatory sites

Modified sites with a known effect (5):
- S650 phosphorylation: LAMEGPLsRVKSLKK | function: intracellular localization | PMID 11809830
- S654 phosphorylation: GPLSRVKsLKKSLRQ | function: intracellular localization | PMID 11809830
- S658 phosphorylation: RVKSLKKsLRQSFRR | function: intracellular localization | PMID 11809830
- S662 phosphorylation: LKKSLRQsFRRIRKS | function: intracellular localization | PMID 11809830
- S672 phosphorylation: RIRKSRVsGKKRTPA | function: intracellular localization | PMID 11809830

Protein: Llgl1 (LLGL1 scribble cell polarity complex component)
Protein type: Cell adhesion; Cytoskeletal; Motility/polarity/chemotaxis
UniProt: Q80Y17
